Organism: Pelobacter propionicus (strain DSM 2379 / NBRC 103807 / OttBd1)

Sub-pathway: AMP from IMP
Step 1 of 2: Adenylosuccinate synthetase, gene purA (Ppro_0518), UniProt A1ALC9, EC 6.3.4.4
  IMP + L-aspartate + GTP = N(6)-(1,2-dicarboxyethyl)-AMP + GDP + phosphate + 2 H(+) [RHEA:15753]
  Cofactors: Mg(2+)
  Location: Cytoplasm
  Evidence for the pathway: by sequence model

Pathway: AMP biosynthesis via de novo pathway (purine metabolism) in Pelobacter propionicus (strain DSM 2379 / NBRC 103807 / OttBd1).
